ethylene-overproduction protein 1 and related proteins
KEGG ortholog K28592
Symbol: ETO1

[Genes in model organisms]
* Arabidopsis thaliana (thale cress): ETO1, EOL1, EOL2
* Oryza sativa japonica (Japanese rice): 4332527, 4342548, 4350798
